imidazole glycerol-phosphate dehydratase (Imidazoleglycerol-phosphate dehydratase, HIS3, UniProt P06633)

Organism: Saccharomyces cerevisiae S288C
EC: 4.2.1.19

Reactions catalysed:
D-Erythro-imidazole-glycerol-phosphate => Water + Imidazole acetol-phosphate